Distribution, variety, and frequency of fusion events in riboflavin biosynthesis
Systematic identification and analysis of frequent gene fusion events in metabolic pathways. Christopher S. Henry, et al. BMC Genomics. 2016;17:473. PMC4921024, F2

Distribution, variety, and frequency of fusion events in riboflavin biosynthesis. Riboflavin gene fusions and identification are given in (Additional file : Tables S2 A and B). Pathway enzymes are shown as yellow boxes and their abbreviations are given in the central bottom panel. The domain name is given in parentheses inside each yellow box. Fusion partners are listed in the white boxes immediately below the corresponding pathway enzyme. Of these, domains of the riboflavin pathway are in black font and unknown domains or domains belonging to other pathways are in blue font. Compounds are shown in ovals. Their abbreviations are given in the left bottom panel. Highly reactive compounds are marked with a red oval. Participation in triple fusion events is flagged with colored squares inserted in the white boxes of the corresponding enzymes. The identification code for these squares is given in the bottom right panel. The variety of fusions of each riboflavin gene is shown on the top left insert. This variety is represented by a color range where the number of binary fusion events in which each gene participates (see Additional file : Table S2B), is proportional to the orange color intensity. The frequency of fusions of each riboflavin gene is displayed on the top right insert. This frequency is expressed as a percentage and it was calculated as described in Methods. It is represented by a color range where the ratio for each riboflavin gene mentioned above is proportional to the blue color intensity. Enzymes that participate in only a few fusions are colored grey in both inserts
